(isonicotinic acid (2-(4,4,5,5-tetramethyl-(1,3,2)dioxaborolan-2-yl)benzylidene)hydrazide)
Rattus norvegicus, Comparative Toxicogenomics Database, MeSH C541518

Effects on cell and tissue processes:
- (isonicotinic acid (2-(4,4,5,5-tetramethyl-(1,3,2)dioxaborolan-2-yl)benzylidene)hydrazide) inhibits the reaction [Hydrogen Peroxide results in increased cell death], in Myocytes, Cardiac, Cell Line (PMID 27046792)
- [(isonicotinic acid (2-(4,4,5,5-tetramethyl-(1,3,2)dioxaborolan-2-yl)benzylidene)hydrazide) co-treated with Hydrogen Peroxide] results in increased metal chelating activity, in Myocytes, Cardiac, Cell Line (PMID 27046792)
- (isonicotinic acid (2-(4,4,5,5-tetramethyl-(1,3,2)dioxaborolan-2-yl)benzylidene)hydrazide) inhibits the reaction [Hydrogen Peroxide affects regulation of mitochondrial membrane potential], in Myocytes, Cardiac, Cell Line (PMID 27046792)
